Relations of Homo sapiens HINT3 in Comparative Toxicogenomics Database, through Pathway Commons
Gene-to-gene relations here were derived automatically, often by joining two papers through a shared chemical. They need not mean that one gene acts on the other.

HINT3 has its expression controlled by NOG [PMID 27188386]; TGFB1 [PMID 30165855].
HINT3 is affected by (-)-demecolcine [PMID 23649840]; 17beta-estradiol [PMID 30165855]; 2,4,6-tribromophenol [PMID 31675489]; 2,4-dibromophenyl 2,4,6-tribromophenyl ether [PMID 31675489]; 3,3',5,5'-tetrabromobisphenol A [PMID 31675489]; Lactic Acid [PMID 30851411]; Resveratrol [PMID 23557933]; Vincristine [PMID 23649840]; aristolochic acid A [PMID 33212167]; benzo[a]pyrene diol epoxide I [PMID 19150397]; bisphenol A [PMID 20170705, 31675489]; clorgyline [PMID 19691856]; copper(II) oxide [PMID 22077320]; cyclosporin A [PMID 20106945, 25562108]; decabromodiphenyl ether [PMID 31675489]; dicrotophos [PMID 28302478]; dorsomorphin [PMID 27188386]; ethyl methanesulfonate [PMID 23649840]; formaldehyde [PMID 23649840]; hydrogen peroxide [PMID 20044591]; ivermectin [PMID 32959892]; kojic acid [PMID 16595896]; methyl methanesulfonate [PMID 23649840, 26011545]; nickel sulfate [PMID 22714537]; paracetamol [PMID 26690555].
HINT3 is affected by phenobarbital [PMID 19159669]; quercetin [PMID 21632981]; resorcinol [PMID 22623647]; sunitinib [PMID 31533062]; trichostatin A [PMID 26272509, 27188386]; valproic acid [PMID 23179753, 24935251, 27188386].